Organism: Rhizobium rhizogenes (strain K84 / ATCC BAA-868) (Agrobacterium radiobacter)

Sub-pathway: L-threonine from L-aspartate
Step 4 of 5: Homoserine kinase, gene thrB (Arad_1245), UniProt B9JAQ3, EC 2.7.1.39
  L-homoserine + ATP = O-phospho-L-homoserine + ADP + H(+) [RHEA:13985]
  Evidence for the pathway: by sequence model

Pathway: L-threonine biosynthesis (amino-acid biosynthesis) in Rhizobium rhizogenes (strain K84 / ATCC BAA-868) (Agrobacterium radiobacter).
